Hierarchy: Human Diseases in ICD-11 Classification (part 1 of 7)
KEGG BRITE hierarchy br08403

[01 Certain infectious or parasitic diseases]
Gastroenteritis or colitis of infectious origin
  Bacterial intestinal infections
    1A00 Cholera
      H00110 Cholera
    1A01 Intestinal infection due to other Vibrio
      H00307 Vibrio parahaemolyticus infection
      H00308 Vibrio vulnificus infection
    1A02 Intestinal infections due to Shigella
      H00299 Shigellosis
    1A03 Intestinal infections due to Escherichia coli
      H00278 Enteropathogenic Escherichia coli (EPEC) infection
      H00280 Enterotoxigenic Escherichia coli (ETEC) infection
      H01311 Enteroinvasive Escherichia coli (EIEC) infection
      H00277 Enterohemorrhagic Escherichia coli (EHEC) infection
      H01312 Enteroaggregative Escherichia coli (EAEC) infection
    1A04 Intestinal infections due to Clostridioides difficile
      H00338 Pseudomembranous colitis
    1A05 Intestinal infections due to Yersinia enterocolitica
      H00298 Yersiniosis
    1A06 Gastroenteritis due to Campylobacter
      H00321 Campylobacter infection
    1A07 Typhoid fever
      H00111 Typhoid fever
    1A08 Paratyphoid fever
      H00112 Paratyphoid fever
    1A09 Infections due to other Salmonella
      H00113 Salmonellosis
    1A0Y Other specified bacterial intestinal infections
      H01454 Colonic spirochetosis
    1A0Z Bacterial intestinal infections, unspecified
  Bacterial foodborne intoxications
    1A10 Foodborne staphylococcal intoxication
      H01175 Staphylococcal infection
    1A11 Botulism
      H00339 Botulism
    1A12 Foodborne Clostridium perfringens intoxication
      H00335 Foodborne Clostridium perfringens intoxication
    1A13 Foodborne Bacillus cereus intoxication
      H00329 Foodborne Bacillus cereus intoxication
    1A1Y Other specified bacterial foodborne intoxications
      H00300 Enterobacter infection
    1A1Z Bacterial foodborne intoxications, unspecified
  Viral intestinal infections
    1A20 Enteritis due to Adenovirus
    1A21 Gastroenteritis due to Astrovirus
    1A22 Gastroenteritis due to Rotavirus
      H00975 Rotaviral enteritis
    1A23 Enteritis due to Norovirus
      H01323 Enteritis due to Norovirus
    1A24 Intestinal infections due to Cytomegalovirus
    1A2Y Other specified viral intestinal infections
    1A2Z Viral intestinal infections, unspecified
      H01430 Viral gastroenteritis
  Protozoal intestinal infections
    1A30 Infections due to Balantidium coli
      H01087 Balantidiasis
    1A31 Giardiasis
      H00362 Giardiasis
    1A32 Cryptosporidiosis
      H00356 Cryptosporidiosis
    1A33 Cystoisosporiasis
      H02372 Cystoisosporiasis
    1A34 Sarcocystosis
      H02373 Sarcocystosis
    1A35 Blastocystosis
      H02374 Blastocystosis
    1A36 Amoebiasis
      H00360 Amoebiasis
    1A3Y Other specified protozoal intestinal infections
      H01089 Dientamoebiasis
    1A3Z Protozoal intestinal infections, unspecified
  1A40 Gastroenteritis or colitis without specification of infectious agent
Predominantly sexually transmitted infections
  Syphilis
    1A60 Congenital syphilis
      H00354 Syphilis
    1A61 Early syphilis
      H00354 Syphilis
    1A62 Late syphilis
      H00354 Syphilis
    1A63 Latent syphilis, unspecified as early or late
    1A6Z Syphilis, unspecified
  Gonococcal infection
    1A70 Gonococcal genitourinary infection
      H00315 Gonococcal infection
    1A71 Gonococcal pelviperitonitis
      H00315 Gonococcal infection
    1A72 Gonococcal infection of other sites
      H00315 Gonococcal infection
    1A73 Disseminated gonococcal infection
    1A7Z Gonococcal infection, unspecified
  Sexually transmissible infections due to chlamydia
    1A80 Chlamydial lymphogranuloma
      H00348 Lymphogranuloma venereum
    1A81 Non-ulcerative sexually transmitted chlamydial infection
      H00347 Chlamydia infection
    1A8Y Other specified sexually transmissible infections due to chlamydia
    1A8Z Sexually transmissible infections due to chlamydia, unspecified
  1A90 Chancroid
    H00305 Chancroid
  1A91 Granuloma inguinale
    H01415 Donovanosis
  1A92 Trichomoniasis
    H00812 Trichomoniasis
  1A93 Sexually transmissible infestations
  1A94 Anogenital herpes simplex infection
    H00365 Herpes simplex virus infection
  1A95 Anogenital warts
    H01418 Condyloma acuminatum
  1A9Y Other specified predominantly sexually transmitted infections
    H00388 Non-chlamydial non-gonococcal urethritis
  1A9Z Predominantly sexually transmitted infections, unspecified
Mycobacterial diseases
  Tuberculosis
    1B10 Tuberculosis of the respiratory system
      H00342 Tuberculosis
    1B11 Tuberculosis of the nervous system
      H00342 Tuberculosis
    1B12 Tuberculosis of other systems or organs
      H00342 Tuberculosis
    1B13 Miliary tuberculosis
    1B14 Latent tuberculosis
    1B1Y Other specified tuberculosis
    1B1Z Tuberculosis, unspecified
  1B20 Leprosy
    H00344 Leprosy
    H01473 Erythema nodosum leprosum
  1B21 Infections due to non-tuberculous mycobacteria
    H01458 Nontuberculous mycobacterial infection
    H01462 Rapidly growing mycobacteria infection
    H02029 Mycobacterium avium complex (MAC) pulmonary disease
    H01042 Buruli ulcer
  1B2Y Other specified mycobacterial diseases
  1B2Z Mycobacterial diseases, unspecified
    H01021 Rhodococcus equi infection
    H01049 Gordonia bronchialis infection
    H01050 Tsukamurella infection
Certain staphylococcal or streptococcal diseases
  Acute rheumatic fever
    1B40 Acute rheumatic fever without mention of heart involvement
    1B41 Acute rheumatic fever with heart involvement
    1B42 Rheumatic chorea
      H01924 Sydenham chorea
  1B50 Scarlet fever
    H01515 Scarlet fever
  1B51 Streptococcal pharyngitis
    H00333 Streptococcal infection
    H01424 Group A streptococcal pharyngitis
  1B53 Meningitis due to Streptococcus
    H00333 Streptococcal infection
    H01406 Streptococcus suis infection
  1B54 Meningitis due to Staphylococcus
  1B5Y Other specified staphylococcal or streptococcal diseases
  1B5Z Staphylococcal or streptococcal diseases, unspecified
Pyogenic bacterial infections of the skin or subcutaneous tissues
  1B70 Bacterial cellulitis, erysipelas or lymphangitis
    H01517 Erysipelas
  1B71 Necrotising fasciitis
    H01455 Necrotizing fasciitis
  1B72 Impetigo
  1B73 Ecthyma
  1B74 Superficial bacterial folliculitis
  1B75 Deep bacterial folliculitis or pyogenic abscess of the skin
  1B7Y Other specified pyogenic bacterial infection of skin or subcutaneous tissue
    H01407 Capnocytophaga ochracea infection
  1B7Z Pyogenic bacterial infection of skin or subcutaneous tissue, unspecified
Certain zoonotic bacterial diseases
  1B90 Rat-bite fevers
    H01314 Rat-bite fever
  1B91 Leptospirosis
    H00355 Leptospirosis
  1B92 Glanders
    H00316 Glanders
  1B93 Plague
    H00297 Plague
  1B94 Tularaemia
    H00312 Tularemia
  1B95 Brucellosis
    H00325 Brucellosis
  1B96 Erysipeloid
    H01315 Erysipeloid
  1B97 Anthrax
    H00328 Anthrax
  1B98 Cat-scratch disease
    H00326 Bartonellosis
  1B99 Pasteurellosis
    H00306 Pasteurellosis
  1B9A Extraintestinal yersiniosis
    H00298 Yersiniosis
  1B9Z Unspecified zoonotic bacterial disease
Other bacterial diseases
  1C10 Actinomycosis
    H01325 Actinomycosis
  1C11 Bartonellosis
    H00326 Bartonellosis
    H00327 Trench fever
  1C12 Whooping cough
    H00319 Pertussis
  1C13 Tetanus
    H00337 Tetanus
  1C14 Obstetrical tetanus
  1C15 Tetanus neonatorum
  1C16 Gas gangrene
    H00336 Gas gangrene
  1C17 Diphtheria
    H00343 Diphtheria
    H01051 Corynebacterium ulcerans infection
  1C18 Brazilian purpuric fever
    H01330 Brazilian purpuric fever
  1C19 Legionellosis
    H00311 Legionellosis
  1C1A Listeriosis
    H00332 Listeriosis
  1C1B Nocardiosis
    H00345 Nocardiosis
  1C1C Meningococcal disease
    H00314 Meningococcal infection
  1C1D Yaws
    H01318 Yaws
  1C1E Pinta
    H01530 Pinta
  1C1F Endemic non-venereal syphilis
    H01531 Bejel
  1C1G Lyme borreliosis
    H00353 Lyme borreliosis
  1C1H Necrotising ulcerative gingivitis
    H01440 Acute necrotizing ulcerative gingivitis
  1C1J Relapsing fever
    H00427 Relapsing fever
  Other diseases due to chlamydiae
    1C20 Chlamydial conjunctivitis
    1C21 Chlamydial peritonitis
    1C22 Infections due to Chlamydia psittaci
      H00350 Psittacosis
    1C23 Trachoma
      H00349 Trachoma
    1C2Y Other specified diseases due to chlamydiae
    1C2Z Diseases due to chlamydiae, unspecified
  Rickettsioses
    1C30 Typhus fever
      H00322 Epidemic typhus
      H00324 Scrub typhus
    1C31 Spotted fever
      H00323 Spotted fever
    1C32 Rickettsialpox
      H02379 Rickettsialpox
    1C33 Q fever
      H00310 Q fever
    1C3Y Other specified rickettsioses
      H01140 Sennetsu neorickettsiosis
    1C3Z Rickettsioses, unspecified
  1C40 Campylobacteriosis
    H00321 Campylobacter infection
  1C41 Bacterial infection of unspecified site
    H00302 Citrobacter infection
    H00303 Serratia infection
    H01441 Pseudomonas aeruginosa infection
  1C42 Melioidosis
    H00317 Melioidosis
  1C43 Actinomycetoma
    H01451 Actinomycetoma
  1C44 Non-pyogenic bacterial infections of the skin
  1C45 Toxic shock syndrome
    H01426 Invasive streptococcal disease
  1C4Y Other specified bacterial diseases
    H01335 Photorhabdus asymbiotica infection
    H01343 Pantoea ananatis infection
    H01446 Propionibacterium acnes infection
  1C4Z Unspecified bacterial disease
Human immunodeficiency virus disease
  1C60 Human immunodeficiency virus disease associated with tuberculosis
  1C61 Human immunodeficiency virus disease associated with malaria
  1C62 Human immunodeficiency virus disease without mention of tuberculosis or malaria
    H01563 HIV infection
Viral infections of the central nervous system
  1C80 Viral encephalitis, not elsewhere classified
    H02511 Jamestown Canyon encephalitis
    H02512 Cache Valley virus infection
    H02536 Infection-induced acute encephalopathy
  1C81 Acute poliomyelitis
    H00376 Acute poliomyelitis
  1C82 Rabies
    H00377 Rabies
    H00378 Lyssavirus infection
  1C83 Western equine encephalitis
    H01534 Western equine encephalitis
  1C84 Eastern equine encephalitis
    H01535 Eastern equine encephalitis
  1C85 Japanese encephalitis
    H01533 Japanese encephalitis
  1C86 St Louis encephalitis
    H02166 Saint Louis encephalitis
  1C87 Rocio viral encephalitis
    H02171 Rocio viral encephalitis
  1C88 Murray Valley encephalitis
    H01536 Murray Valley encephalitis
  1C8B California encephalitis
  1C8C Venezuelan equine encephalitis
    H01547 Venezuelan equine encephalitis
  1C8D La Crosse encephalitis
    H01537 La Crosse encephalitis
  1C8E Viral meningitis, not elsewhere classified
    H00393 Enterovirus infection
  1C8F Lymphocytic choriomeningitis
    H01324 Lymphocytic choriomeningitis
  1C8G Tick-borne encephalitis
    H00380 Tick-borne viral encephalitis
  1C8H Viral myelitis, not elsewhere classified
  1C8Y Other specified viral infections of the central nervous system
  1C8Z Viral infections of the central nervous system, unspecified
    H00379 Mosquito-borne viral encephalitis
Non-viral or unspecified infections of the central nervous system
  1D00 Infectious encephalitis, not elsewhere classified
    H01417 Acute encephalitis
  1D01 Infectious meningitis, not elsewhere classified
    H00304 Haemophilus influenzae infection
    H01313 Escherichia coli meningitis
    H01429 Aseptic meningitis
  1D02 Infectious myelitis, not elsewhere classified
  1D03 Infectious abscess of the central nervous system
  1D04 Infectious granulomas of the central nervous system
  1D05 Infectious cysts of the central nervous system
  1D0Y Other specified non-viral or unspecified infections of the central nervous system
  1D0Z Non-viral or unspecified infections of the central nervous system, unspecified
Dengue
  1D20 Dengue without warning signs
    H00381 Dengue
  1D21 Dengue with warning signs
    H00381 Dengue
  1D22 Severe dengue
    H00381 Dengue
  1D2Z Dengue, unspecified
    H00381 Dengue
Certain arthropod-borne viral fevers
  1D40 Chikungunya virus disease
    H01540 Chikungunya fever
  1D41 Colorado tick fever
    H02165 Colorado tick fever
  1D42 O'nyong-nyong fever
    H01545 O'nyong-nyong fever
  1D43 Oropouche virus disease
    H02163 Oropouche fever
  1D44 Rift Valley fever
    H01549 Rift Valley fever
  1D45 Sandfly fever
    H02164 Sandfly fever
  1D46 West Nile virus infection
    H01548 West Nile fever
  1D47 Yellow fever
    H00384 Yellow fever
  1D48 Zika virus disease
    H01553 Zika fever
  1D49 Crimean-Congo haemorrhagic fever
    H00284 Crimean-Congo hemorrhagic fever
  1D4A Omsk haemorrhagic fever
    H00416 Omsk hemorrhagic fever
  1D4B Kyasanur Forest disease
    H01322 Kyasanur Forest disease
  1D4C Alkhurma haemorrhagic fever
    H01560 Alkhumra hemorrhagic fever
  1D4D Ross River disease
    H00397 Ross River fever
  1D4E Severe fever with thrombocytopenia syndrome
    H01416 Severe fever with thrombocytopenia syndrome
  1D4Y Other specified arthropod-borne viral fevers
    H01546 Mayaro fever
    H01550 Bunyamwera fever
    H02509 Vesicular stomatitis fever
  1D4Z Arthropod-borne viral fever, virus unspecified
    H00382 Mosquito-borne viral fever
    H00383 Arthropod-borne viral fever
Certain zoonotic viral diseases
  1D60 Filovirus disease
    H00283 Ebola disease
    H00405 Marburg disease
  1D61 Arenavirus disease
    H00385 South American hemorrhagic fever
    H02173 Arenaviral hemorrhagic fever
    H01541 Argentine hemorrhagic fever
    H01542 Bolivian hemorrhagic fever
    H00386 Lassa fever
    H01543 Venezuelan hemorrhagic fever
    H01544 Brazilian hemorrhagic fever
  1D62 Hantavirus disease
    H00389 Hemorrhagic fever with renal syndrome
    H00390 Hantavirus pulmonary syndrome
  1D63 Henipavirus encephalitis
    H00391 Henipavirus infection
    H01538 Hendra virus infection
    H01539 Nipah virus infection
  1D64 Middle East respiratory syndrome
    H01419 Middle East respiratory syndrome
  1D65 Severe acute respiratory syndrome
    H00402 Severe acute respiratory syndrome
  1D6Y Other specified zoonotic viral diseases
  1D6Z Zoonotic viral disease, virus unspecified
Certain other viral diseases
  1D80 Mumps
    H00396 Mumps
  1D81 Infectious mononucleosis
    H00367 Infectious mononucleosis
  1D82 Cytomegaloviral disease
    H00368 Cytomegalovirus infection
  1D83 Epidemic myalgia
    H00393 Enterovirus infection
    H02413 Epidemic myalgia
  1D84 Viral conjunctivitis
    H01320 Epidemic keratoconjunctivitis
    H00393 Enterovirus infection
    H01421 Acute hemorrhagic conjunctivitis
    H01420 Pharyngoconjunctival fever
  1D85 Viral carditis
  1D86 Viral haemorrhagic fever, not elsewhere classified
  Viral infection of unspecified site
    1D90 Adenovirus infection of unspecified site
      H00371 Adenovirus infection
    1D91 Enterovirus infection of unspecified site
      H00393 Enterovirus infection
    1D92 Coronavirus infection, unspecified site
    1D93 Parvovirus infection of unspecified site
  1E1Y Other specified viral diseases
  1E1Z Unspecified viral disease
Influenza
  1E30 Influenza due to identified seasonal influenza virus
    H00398 Influenza
  1E31 Influenza due to identified zoonotic or pandemic influenza virus
    H00399 Avian influenza
  1E32 Influenza, virus not identified
Viral hepatitis
  1E50 Acute viral hepatitis
    H02162 Viral hepatitis
    H00411 Hepatitis A
    H00412 Hepatitis B
    H00413 Hepatitis C
    H00414 Hepatitis D
    H00415 Hepatitis E
  1E51 Chronic viral hepatitis
    H02162 Viral hepatitis
    H00412 Hepatitis B
    H00413 Hepatitis C
    H00414 Hepatitis D
    H00415 Hepatitis E
  1E5Z Viral hepatitis, unspecified
Viral infections characterised by skin or mucous membrane lesions
  Infections due to poxvirus
    1E70 Smallpox
      H00372 Smallpox
    1E71 Mpox
      H00373 Mpox (Monkeypox)
    1E72 Cowpox
      H02351 Cowpox
    1E73 Vaccinia
      H02352 Vaccinia
    1E74 Buffalopox
    1E75 Orf
      H02354 Orf
    1E76 Molluscum contagiosum
      H01052 Molluscum contagiosum
    1E7Y Other specified infections due to poxvirus
    1E7Z Infections due to poxvirus, unspecified
  Human papillomavirus infection of skin or mucous membrane
    1E80 Common warts
    1E81 Plane warts
    1E82 Warts of lips or oral cavity
    1E83 Wart virus proliferation in immune-deficient states
      H00842 Epidermodysplasia verruciformis
    1E8Z Viral warts, not elsewhere classified
      H00374 Viral wart
  Varicella zoster virus infections
    1E90 Varicella
      H00366 Varicella
    1E91 Zoster
      H00366 Varicella
      H01624 Postherpetic neuralgia
  1F00 Herpes simplex infections
    H00365 Herpes simplex virus infection
    H00387 B virus infection
  1F01 Roseola infantum
    H00369 Exanthema subitum
  1F02 Rubella
    H00395 Rubella
  1F03 Measles
    H00394 Measles
  1F04 Erythema infectiosum
    H00404 Erythema infectiosum
  1F05 Picornavirus infections presenting in the skin or mucous membranes
    H00393 Enterovirus infection
    H01327 Herpangina
    H01326 Hand, foot and mouth disease
  1F0Y Other specified viral infections characterised by skin or mucous membrane lesions
  1F0Z Viral infections characterised by skin or mucous membrane lesions, unspecified
Mycoses
  1F20 Aspergillosis
    H01328 Aspergillosis
  1F21 Basidiobolomycosis
    H01503 Zygomycosis
    H02032 Entomophthoramycosis
  1F22 Blastomycosis
    H01501 Blastomycosis
  1F23 Candidosis
    H00363 Candidiasis
    H01109 Chronic mucocutaneous candidiasis
  1F24 Chromoblastomycosis
    H01520 Chromomycosis
  1F25 Coccidioidomycosis
    H01319 Coccidioidomycosis
  1F26 Conidiobolomycosis
    H01503 Zygomycosis
    H02032 Entomophthoramycosis
  1F27 Cryptococcosis
    H00364 Cryptococcosis
  1F28 Dermatophytosis
    H01316 Dermatophytosis
  1F29 Eumycetoma
    H02385 Eumycetoma
  1F2A Histoplasmosis
    H01062 Histoplasmosis
  1F2B Lobomycosis
    H01518 Lobomycosis
  1F2C Mucormycosis
    H01503 Zygomycosis
    H02033 Mucormycosis
  1F2D Non-dermatophyte superficial dermatomycoses
    H01334 Tinea versicolor
    H02428 Trichosporonosis
  1F2E Paracoccidioidomycosis
    H01329 Paracoccidioidomycosis
  1F2F Phaeohyphomycosis
    H02386 Phaeohyphomycosis
  1F2G Pneumocystosis
    H01521 Pneumocystis pneumonia
  1F2H Scedosporiosis
    H02392 Scedosporiosis
  1F2J Sporotrichosis
    H01499 Sporotrichosis
  1F2K Talaromycosis
    H02393 Talaromycosis
  1F2L Emmonsiosis
  1F2Y Other specified mycoses
  1F2Z Mycoses, unspecified
Parasitic diseases
  Malaria
    1F40 Malaria due to Plasmodium falciparum
      H00361 Malaria
    1F41 Malaria due to Plasmodium vivax
      H00361 Malaria
    1F42 Malaria due to Plasmodium malariae
      H00361 Malaria
    1F43 Malaria due to Plasmodium ovale
      H00361 Malaria
    1F44 Other parasitologically confirmed malaria
    1F45 Malaria without parasitological confirmation
    1F4Z Malaria, unspecified
  Nonintestinal protozoal diseases
    1F50 Acanthamoebiasis
      H02401 Acanthamoebiasis
    1F51 African trypanosomiasis
      H00357 African trypanosomiasis
    1F52 Babesiosis
      H01060 Babesiosis
    1F53 Chagas disease
      H00358 Chagas disease
    1F54 Leishmaniasis
      H00359 Leishmaniasis
    1F55 Naegleriasis
      H02399 Primary amoebic meningoencephalitis (PAM)
    1F56 Rhinosporidiosis
      H02400 Rhinosporidiosis
    1F57 Toxoplasmosis
      H00435 Toxoplasmosis
    1F58 Microsporidiosis
      H01336 Encephalitozoon infection
    1F5Z Unspecified protozoal disease
  Helminthiases
    Diseases due to nematodes
      1F60 Angiostrongyliasis
        H02403 Angiostrongyliasis
      1F61 Anisakiasis
        H01058 Anisakiasis
      1F62 Ascariasis
        H01090 Ascariasis
      1F63 Capillariasis
        H02404 Capillariasis
      1F64 Dracunculiasis
        H01044 Dracunculiasis
      1F65 Enterobiasis
        H01091 Enterobiasis
      1F66 Filariasis
        H02028 Filariasis
        H01104 Loiasis
        H01061 Mansonelliasis
        H01086 Lymphatic filariasis
      1F67 Gnathostomiasis
        H01057 Gnathostomiasis
      1F68 Hookworm diseases
        H01092 Hookworm disease
      1F69 Oesophagostomiasis
        H02405 Oesophagostomiasis
      1F6A Onchocerciasis
        H01043 Onchocerciasis
      1F6B Strongyloidiasis
        H01100 Strongyloidiasis
      1F6C Syngamosis
        H02406 Syngamosis
      1F6D Toxocariasis
        H01056 Toxocariasis
      1F6E Trichinosis
        H01099 Trichinosis
      1F6F Trichostrongyliasis
        H02407 Trichostrongyliasis
      1F6G Trichuriasis
        H01046 Trichuriasis
      1F6H Uncinariosis
      1F6Y Other specified diseases due to nematodes
        H01137 Baylisascariasis
      1F6Z Diseases due to nematodes, unspecified
    Diseases due to cestodes
      1F70 Cysticercosis
        H01047 Cysticercosis
      1F71 Diphyllobothriasis
        H01085 Diphyllobothriasis
      1F72 Dipylidiasis
        H02408 Dipylidiasis
      1F73 Echinococcosis
        H01153 Human echinococcosis
      1F74 Hymenolepiasis
        H01138 Hymenolepiasis
      1F75 Sparganosis
        H01014 Sparganosis
      1F76 Taeniasis
        H01152 Taenia saginata infection
      1F7Y Other specified diseases due to cestodes
      1F7Z Diseases due to cestodes, unspecified
    Diseases due to trematodes
      1F80 Clonorchiasis
        H01610 Clonorchiasis
      1F81 Dicrocoeliasis
        H02409 Dicrocoeliasis
      1F82 Fascioliasis
        H01048 Liver fluke disease
      1F83 Fasciolopsiasis
      1F84 Opisthorchiasis
        H01628 Opisthorchiasis
      1F85 Paragonimiasis
        H01093 Paragonimiasis
      1F86 Schistosomiasis
        H01045 Schistosomiasis
      1F8Y Other specified diseases due to trematodes
        H01617 Foodborne trematodiasis
      1F8Z Diseases due to trematodes, unspecified
    1F90 Other or unspecified infestation by parasitic worms
    1F91 Diphyllobothriasis and sparganosis
    1F9Z Helminthiases, unspecified
      H01055 Giant kidney worm infection
  Infestations by ectoparasites
    1G00 Pediculosis
      H01054 Pediculosis
    1G01 Myiasis
      H01178 Myiasis
    1G02 External hirudiniasis
    1G03 Pthiriasis
      H02423 Phthiriasis
    1G04 Scabies
      H01519 Scabies
    1G05 Tungiasis
      H01179 Tungiasis
    1G06 Cimicosis
      H02416 Cimicosis
    1G07 Infestation by mites
    1G0Y Infestation by other specified ectoparasite
    1G0Z Infestation by unknown or unspecified ectoparasite
      H01098 Pentastomiasis
  1G2Y Other specified parasitic diseases
  1G2Z Unspecified parasitic diseases
Sepsis
  1G40 Sepsis without septic shock
  1G41 Sepsis with septic shock
1G60 Certain other disorders of infectious origin
Sequelae of infectious diseases
  1G80 Sequelae of tuberculosis
  1G81 Sequelae of trachoma
  1G82 Sequelae of leprosy
  1G83 Sequelae of poliomyelitis
  1G84 Sequelae of viral encephalitis
  1G85 Sequelae of diphtheria
  1G8Y Sequelae of other specified infectious diseases
  1G8Z Sequelae of unspecified infectious diseases
1H0Z Infection, unspecified

[02 Neoplasms]
Neoplasms of central nervous system or related structures
  2A00 Primary neoplasms of brain
    H00042 Glioma
    H01692 Subependymal giant cell astrocytoma
    H02942 Melanoma-astrocytoma syndrome
    H01667 Medulloblastoma
    H01007 Choroid plexus papilloma
  2A01 Primary neoplasms of meninges
    H01556 Meningioma
  2A02 Primary neoplasm of spinal cord, cranial nerves, paraspinal nerves or remaining parts of central nervous system
    H00043 Neuroblastoma
  2A0Z Other and unspecified neoplasms of brain or central nervous system
Neoplasms of haematopoietic or lymphoid tissues
  Myeloproliferative neoplasms
    2A20 Non mast cell myeloproliferative neoplasms
      H00004 Chronic myeloid leukemia
      H01605 Myelofibrosis
      H01590 Chronic eosinophilic leukemia
      H01599 Hypereosinophilic syndrome
      H00012 Polycythemia vera
    2A21 Mastocytosis
      H01511 Mast-cell leukemia
      H02896 Cutaneous mastocytosis
    2A2Y Other specified myeloproliferative neoplasm
    2A2Z Myeloproliferative neoplasm, unspecified
  Myelodysplastic syndromes
    2A30 Refractory anaemia
    2A31 Refractory neutropaenia
    2A32 Refractory thrombocytopenia
    2A33 Refractory anaemia with ring sideroblasts
    2A34 Refractory cytopenia with multi-lineage dysplasia
    2A35 Refractory anaemia with excess of blasts
    2A36 Myelodysplastic syndrome with isolated del(5q)
      H01481 Myelodysplastic syndrome
      H01484 5q- syndrome
    2A37 Myelodysplastic syndrome, unclassifiable
      H01481 Myelodysplastic syndrome
    2A38 Refractory cytopenia of childhood
    2A3Y Other specified myelodysplastic syndromes
      H02835 Congenital myelofibrosis with anemia, neutropenia, developmental delay, and ocular abnormalities
      H02878 Monosomy 7 myelodysplasia and leukemia syndrome
    2A3Z Myelodysplastic syndromes, unspecified
      H01481 Myelodysplastic syndrome
  Myelodysplastic and myeloproliferative neoplasms
    2A40 Chronic myelomonocytic leukaemia
      H02411 Chronic myelomonocytic leukemia
    2A41 Atypical chronic myeloid leukaemia, BCR-ABL1-negative
      H02412 Atypical chronic myeloid leukemia
    2A42 Juvenile myelomonocytic leukaemia
      H02541 Juvenile myelomonocytic leukemia
    2A43 Refractory anaemia with ring sideroblasts associated with marked thrombocytosis
    2A44 Myeloproliferative and myelodysplastic disease, unclassifiable
    2A4Y Other specified myelodysplastic and myeloproliferative neoplasms
    2A4Z Myelodysplastic and myeloproliferative neoplasms, unspecified
      H02410 Myelodysplastic/myeloproliferative neoplasms
  Myeloid or lymphoid neoplasms with eosinophilia and abnormalities of PDGFRA, PDGFRB or FGFR1
    2A50 Myeloid or lymphoid neoplasm associated with PDGFRA rearrangement
    2A51 Myeloid neoplasm associated with PDGFRB rearrangement
    2A52 Myeloid or lymphoid neoplasms with FGFR1 abnormalities
    2A5Z Myeloid or lymphoid neoplasms with eosinophilia and abnormalities of PDGFRA, PDGFRB or FGFR1, unspecified
  2A60 Acute myeloid leukaemias and related precursor neoplasms
    H00003 Acute myeloid leukemia
    H02542 Acute promyelocytic leukemia
  2A61 Acute leukaemias of ambiguous lineage
  Precursor lymphoid neoplasms
    2A70 Precursor B-lymphoblastic neoplasms
      H00001 B-cell acute lymphoblastic leukemia
    2A71 Precursor T-lymphoblastic neoplasms
      H00002 T-cell acute lymphoblastic leukemia
    2A7Z Precursor lymphoid neoplasms, unspecified
  Mature B-cell neoplasms
    2A80 Follicular lymphoma
      H01613 Follicular lymphoma
    2A81 Diffuse large B-cell lymphomas
      H02424 Primary central nervous system lymphoma
      H02434 Diffuse large B-cell lymphoma, not otherwise specified
    2A82 Mature B-cell neoplasm with leukaemic behaviour
      H00005 Chronic lymphocytic leukemia
      H00006 Hairy cell leukemia
    2A83 Plasma cell neoplasms
      H00010 Multiple myeloma
      H01461 Crow-Fukase syndrome
    2A84 Heavy chain diseases or malignant immunoproliferative diseases
    2A85 Other specified mature B-cell neoplasms or lymphoma
      H00011 Lymphoplasmacytic lymphoma
      H01464 Mantle cell lymphoma
      H00008 Burkitt lymphoma
    2A86 B-cell lymphoma, mixed features
      H02664 Joint contracture, osteochondromas, and B-cell lymphoma
    2A8Z Mature B-cell neoplasms, unspecified
  Mature T-cell or NK-cell neoplasms
    2A90 Mature T-cell lymphoma, specified types, nodal or systemic
      H01892 Peripheral T cell lymphoma
      H00009 Adult T-cell leukemia
      H01601 Anaplastic large-cell lymphoma
    Mature T-cell or NK-cell lymphomas and lymphoproliferative disorders, primary cutaneous specified types
      2B00 Subcutaneous panniculitis-like T-cell lymphoma
        H02661 Subcutaneous panniculitis-like T-cell lymphoma
      2B01 Mycosis fungoides
        H01463 Mycosis fungoides
      2B02 Sézary syndrome
      2B03 Primary cutaneous CD30-positive T-cell lymphoproliferative disorders
      2B0Y Other specified primary cutaneous mature T-cell or NK-cell lymphomas and lymphoproliferative disorders
      2B0Z Primary cutaneous T-cell lymphoma of undetermined or unspecified type
    2B2Y Other specified mature T-cell or NK-cell neoplasms
    2B2Z Mature T-cell or NK-cell neoplasms, unspecified
  2B30 Hodgkin lymphoma
    H00007 Hodgkin lymphoma
  2B31 Histiocytic or dendritic cell neoplasms
    H01512 Langerhans cell histiocytosis
    H02425 Erdheim-Chester disease
  2B32 Immunodeficiency-associated lymphoproliferative disorders
  2B33 Malignant haematopoietic neoplasms without further specification
    H02418 Non-Hodgkin lymphoma
  2B3Z Neoplasms of haematopoietic or lymphoid tissues, unspecified
Malignant neoplasms, except primary neoplasms of lymphoid, haematopoietic, central nervous system or related tissues
  Malignant neoplasms, stated or presumed to be primary, of specified sites, except of lymphoid, haematopoietic, central nervous system or related tissues
    Malignant mesenchymal neoplasms
      2B50 Chondrosarcoma, primary site
        H00053 Extraskeletal myxoid chondrosarcoma
        H02902 Chondrosarcoma
      2B51 Osteosarcoma, primary site
        H00036 Osteosarcoma
        H01470 Giant cell tumor of bone
        H00881 Li-Fraumeni syndrome
      2B52 Ewing sarcoma, primary site
        H00035 Ewing sarcoma
      2B53 Fibroblastic or myofibroblastic tumour, primary site
      2B54 Undifferentiated pleomorphic sarcoma, primary site
      2B55 Rhabdomyosarcoma, primary site
        H00037 Rhabdomyosarcoma
        H02427 Soft tissue sarcomas
      2B56 Angiosarcoma, primary site
        H01666 Angiosarcoma
        H01557 Hepatic angiosarcoma
      2B57 Kaposi sarcoma, primary site
        H00041 Kaposi sarcoma
      2B58 Leiomyosarcoma, primary site
      2B59 Liposarcoma, primary site
        H00049 Myxoid liposarcoma
      2B5A Synovial sarcoma, primary site
        H00050 Synovial sarcoma
        H02427 Soft tissue sarcomas
      2B5B Gastrointestinal stromal tumour, primary site
        H01591 Gastrotintestinal stromal tumor
      2B5C Endometrial stromal sarcoma, primary site
      2B5D Malignant mixed epithelial mesenchymal tumour, primary site
      2B5E Malignant nerve sheath tumour of peripheral nerves or autonomic nervous system, primary site
      2B5F Sarcoma, not elsewhere classified, primary site
      2B5G Myosarcoma of uterus, part not specified
      2B5H Well differentiated lipomatous tumour, primary site
      2B5J Malignant miscellaneous tumours of bone or articular cartilage of other or unspecified sites
      2B5K Unspecified malignant soft tissue tumours or sarcomas of bone or articular cartilage of other or unspecified sites
        H00051 Alveolar soft part sarcoma
        H00052 Clear cell sarcoma of soft tissue
        H01985 Desmoplastic small round cell tumor
      2B5Y Other specified malignant mesenchymal neoplasms
      2B5Z Malignant mesenchymal neoplasm of unspecified type
    Malignant neoplasms of lip, oral cavity or pharynx
      2B60 Malignant neoplasms of lip
        H00016 Oral cancer
      2B61 Malignant neoplasms of base of tongue
        H00016 Oral cancer
      2B62 Malignant neoplasms of other or unspecified parts of tongue
        H00016 Oral cancer
      2B63 Malignant neoplasms of gum
        H00016 Oral cancer
      2B64 Malignant neoplasms of floor of mouth
        H00016 Oral cancer
      2B65 Malignant neoplasms of palate
        H00016 Oral cancer
      2B66 Malignant neoplasms of other or unspecified parts of mouth
        H00016 Oral cancer
      2B67 Malignant neoplasms of parotid gland
      2B68 Malignant neoplasms of submandibular or sublingual glands
        H01508 Salivary gland cancer
        H02420 Head and neck cancer
      2B69 Malignant neoplasms of tonsil
        H01509 Tonsillar cancer
        H02420 Head and neck cancer
      2B6A Malignant neoplasms of oropharynx
        H01559 Oropharyngeal cancer
        H02420 Head and neck cancer
      2B6B Malignant neoplasms of nasopharynx
        H00054 Nasopharyngeal cancer
      2B6C Malignant neoplasms of piriform sinus
      2B6D Malignant neoplasms of hypopharynx
      2B6E Malignant neoplasms of other or ill-defined sites in the lip, oral cavity or pharynx
        H02420 Head and neck cancer
    Malignant neoplasms of digestive organs
      2B70 Malignant neoplasms of oesophagus
        H00017 Esophageal cancer
      2B71 Malignant neoplasms of oesophagogastric junction
      2B72 Malignant neoplasms of stomach
        H00018 Gastric cancer
        H03037 Gastric adenocarcinoma and proximal polyposis of the stomach
      Malignant neoplasms of intestine
        2B80 Malignant neoplasms of small intestine
          H00034 Carcinoid
        2B81 Malignant neoplasms of appendix
        Malignant neoplasms of large intestine
          2B90 Malignant neoplasms of colon
            H00020 Colorectal cancer
            H02565 Hereditary nonpolyposis colorectal cancer
            H02568 Polymerase proofreading-associated polyposis
          2B91 Malignant neoplasms of rectosigmoid junction
            H00020 Colorectal cancer
          2B92 Malignant neoplasms of rectum
            H00020 Colorectal cancer
          2B93 Malignant neoplasms of large intestine, site unspecified
          2B9Y Other specified malignant neoplasms of large intestine
            H00876 Mismatch repair deficiency
        2C00 Malignant neoplasms of anus or anal canal
          H00044 Cancer of the anal canal
        2C0Y Other specified malignant neoplasms of intestine
        2C0Z Malignant neoplasms of intestine, unspecified
      2C10 Malignant neoplasm of pancreas
        H00019 Pancreatic cancer
        H00045 Pancreatic neuroendocrine tumor
      2C11 Malignant neoplasms of other or ill-defined digestive organs
      2C12 Malignant neoplasms of liver or intrahepatic bile ducts
        H00048 Hepatocellular carcinoma
        H02302 Hepatoblastoma
        H00046 Cholangiocarcinoma
      2C13 Malignant neoplasms of gallbladder
        H00047 Gallbladder cancer
      2C14 Malignant neoplasms of proximal biliary tract, cystic duct
      2C15 Malignant neoplasms of biliary tract, distal bile duct
      2C16 Malignant neoplasms of ampulla of Vater
      2C17 Malignant neoplasms of other or unspecified parts of biliary tract
      2C18 Malignant neoplasms of perihilar bile duct
      2C1Z Malignant neoplasms of digestive organs, unspecified
    Malignant neoplasms of middle ear, respiratory or intrathoracic organs
      2C20 Malignant neoplasms of nasal cavity
        H00043 Neuroblastoma
      2C21 Malignant neoplasms of middle ear
      2C22 Malignant neoplasms of accessory sinuses
      2C23 Malignant neoplasms of larynx
        H00055 Laryngeal cancer
        H02420 Head and neck cancer
      2C24 Malignant neoplasms of trachea
      2C25 Malignant neoplasms of bronchus or lung
        H00014 Non-small cell lung cancer
        H00013 Small cell lung cancer
      2C26 Malignant neoplasms of the pleura
        H00015 Malignant pleural mesothelioma
      2C27 Malignant neoplasms of thymus
      2C28 Malignant neoplasms of heart or mediastinum
      2C29 Malignant neoplasms of other or ill-defined sites in the respiratory system or intrathoracic organs
    Malignant neoplasms of skin
      2C30 Melanoma of skin
        H00038 Melanoma
      2C31 Squamous cell carcinoma of skin
        H00040 Squamous cell carcinoma
        H02566 Muir-Torre syndrome
        H03023 Multiple self-healing palmoplantar carcinoma
      2C32 Basal cell carcinoma of skin
        H00039 Basal cell carcinoma
      2C33 Adnexal carcinoma of skin
      2C34 Cutaneous neuroendocrine carcinoma
        H01555 Merkel cell carcinoma
      2C35 Cutaneous sarcoma
      2C3Y Other specified malignant neoplasms of skin
      2C3Z Malignant neoplasm of skin of unknown or unspecified type
    Malignant neoplasms of peripheral nerves or autonomic nervous system
      2C40 Malignant neuroepitheliomatous neoplasms of peripheral nerves or autonomic nervous system
      2C41 Malignant perineurioma
      2C4Y Other specified malignant neoplasms of peripheral nerves or autonomic nervous system
      2C4Z Malignant neoplasms of peripheral nerves or autonomic nervous system, unspecified
    Malignant neoplasms of retroperitoneum, peritoneum or omentum
      2C50 Malignant neoplasms of retroperitoneum
      2C51 Malignant neoplasms of peritoneum
        H01665 Primary peritoneal carcinoma
      2C52 Malignant neoplasms of omentum
      2C53 Malignant neoplasm involving overlapping sites of retroperitoneum, peritoneum or omentum
    Malignant neoplasms of breast
      2C60 Carcinoma of breast, specialised type
      2C61 Invasive carcinoma of breast
        H00031 Breast cancer
      2C62 Inflammatory carcinoma of breast
      2C63 Malignant phyllodes tumour of breast
      2C64 Solid papillary carcinoma of breast with evidence of invasion
      2C65 Hereditary breast and ovarian cancer syndrome
        H02531 Familial breast-ovarian cancer
      2C6Y Other specified malignant neoplasms of breast
      2C6Z Malignant neoplasms of breast, unspecified
    Malignant neoplasms of female genital organs
      2C70 Malignant neoplasms of vulva
        H00029 Vulvar cancer
      2C71 Malignant neoplasms of vagina
      2C72 Malignant neoplasms of uterine ligament, parametrium, or uterine adnexa
      2C73 Malignant neoplasms of ovary
        H00027 Ovarian cancer
      2C74 Malignant neoplasms of fallopian tube
        H01554 Fallopian tube cancer
      2C75 Malignant neoplasms of placenta
        H00028 Choriocarcinoma
      2C76 Malignant neoplasms of corpus uteri
        H00026 Endometrial cancer
      2C77 Malignant neoplasms of cervix uteri
        H00030 Cervical cancer
      2C78 Malignant neoplasms of uterus, part not specified
      2C79 Malignant neoplasm involving overlapping sites of female genital organs
      2C7Y Other specified malignant neoplasms of female genital organs
      2C7Z Malignant neoplasms of female genital organs, unspecified
    Malignant neoplasms of male genital organs
      2C80 Malignant neoplasms of testis
        H00023 Testicular cancer
      2C81 Malignant neoplasms of penis
        H00025 Penile cancer
      2C82 Malignant neoplasms of prostate
        H00024 Prostate cancer
        H02530 Hereditary prostate cancer
      2C83 Malignant neoplasms of scrotum
      2C84 Malignant neoplasms of other specified male genital organs
      2C8Z Malignant neoplasms of male genital organs, unspecified
    Malignant neoplasms of urinary tract
      2C90 Malignant neoplasms of kidney, except renal pelvis
        H00021 Renal cell carcinoma
        H02301 Nephroblastoma
      2C91 Malignant neoplasms of renal pelvis
      2C92 Malignant neoplasms of ureter
      2C93 Malignant neoplasms of urethra or paraurethral gland
      2C94 Malignant neoplasms of bladder
        H00022 Bladder cancer
      2C95 Malignant neoplasm involving overlapping sites of urinary organs
      2C9Y Other specified malignant neoplasms of urinary tract
      2C9Z Malignant neoplasms of urinary tract, unspecified
    Malignant neoplasms of eye or ocular adnexa
      2D00 Malignant neoplasm of conjunctiva
      2D01 Malignant neoplasm of cornea
      2D02 Malignant neoplasm of retina
        H01513 Retinoblastoma
      2D03 Malignant neoplasm of lacrimal apparatus
      2D04 Malignant neoplasm of orbit
      2D05 Malignant neoplasm of choroid
      2D06 Malignant neoplasm of ciliary body
      2D07 Malignant neoplasm of iris
      2D0Y Other specified malignant neoplasms of eye or ocular adnexa
      2D0Z Malignant neoplasms of eye or ocular adnexa, unspecified
    Malignant neoplasms of endocrine glands
      2D10 Malignant neoplasms of thyroid gland
        H00032 Thyroid cancer
        H01592 Medullary thyroid cancer
      2D11 Malignant neoplasms of adrenal gland
        H00033 Adrenal carcinoma
      2D12 Malignant neoplasms of other endocrine glands or related structures
        H01510 Malignant paraganglioma
      2D1Z Malignant neoplasms of endocrine glands, unspecified
    2D3Y Other specified malignant neoplasms, stated or presumed to be primary, of specified sites, except of lymphoid, haematopoietic, central nervous system or related tissues
    2D3Z Malignant neoplasms, stated or presumed to be primary, of specified sites, except of lymphoid, haematopoietic, central nervous system or related tissues, unspecified
  Malignant neoplasms of ill-defined or unspecified primary sites
    2D40 Adenocarcinoma of unspecified site
    2D41 Unspecified carcinoma of unspecified site
    2D42 Malignant neoplasms of ill-defined sites
    2D43 Malignant neoplasms of independent, multiple primary sites
    2D44 Malignant neoplasm, primary site unknown, so stated
    2D4Y Other specified malignant neoplasms of unspecified primary sites
    2D4Z Unspecified malignant neoplasms of unspecified sites
  Malignant neoplasm metastases
    2D50 Malignant neoplasm metastasis in brain
    2D51 Malignant neoplasm metastasis in meninges
    2D52 Malignant neoplasm metastasis in spinal cord, cranial nerves or paraspinal nerves
    Malignant neoplasm metastasis in lymph nodes
      2D60 Malignant neoplasm metastasis in lymph node of a single region
        H02610 Head and neck squamous cell carcinoma
      2D61 Malignant neoplasm metastases in lymph nodes of multiple regions
      2D6Z Metastatic malignant neoplasm to unspecified lymph node
    Malignant neoplasm metastasis in thoracic or respiratory organs
      2D70 Malignant neoplasm metastasis in lung
      2D71 Malignant neoplasm metastasis in mediastinum
      2D72 Malignant neoplasm metastasis in pleura
      2D73 Malignant neoplasm metastasis in upper respiratory tract organs
      2D7Y Malignant neoplasm metastasis in other specified thoracic organs
      2D7Z Malignant neoplasm metastasis in thoracic or respiratory organs, unspecified
    Malignant neoplasm metastasis in digestive system
      2D80 Malignant neoplasm metastasis in liver or intrahepatic bile duct
      2D81 Malignant neoplasm metastasis in pancreas
      2D82 Malignant neoplasm metastasis in extrahepatic bile ducts
      2D83 Malignant neoplasm metastasis in ampulla of Vater
      2D84 Malignant neoplasm metastasis in the small intestine
      2D85 Malignant neoplasm metastasis in large intestine
      2D86 Malignant neoplasm metastasis in anus
      2D8Y Malignant neoplasm metastasis in other specified digestive system organ
      2D8Z Malignant neoplasm metastasis in unspecified digestive system organ
    Malignant neoplasm metastasis in retroperitoneum or peritoneum
      2D90 Malignant neoplasm metastasis in retroperitoneum
      2D91 Malignant neoplasm metastasis in peritoneum
    Malignant neoplasm metastasis in other specified sites
      2E00 Malignant neoplasm metastasis in kidney or renal pelvis
      2E01 Malignant neoplasm metastasis in bladder
      2E02 Malignant neoplasm metastasis in other or unspecified urinary system organs
      2E03 Malignant neoplasm metastasis in bone or bone marrow
      2E04 Malignant neoplasm metastasis in soft tissue
      2E05 Malignant neoplasm metastasis in female reproductive system
      2E06 Malignant neoplasm metastasis in male genital organs
      2E07 Malignant neoplasm metastasis in adrenal gland
      2E08 Malignant neoplasm metastasis in skin
      2E09 Malignant neoplasm metastasis in peripheral nervous system
      2E0Y Malignant neoplasm metastasis in other specified sites
    2E2Z Malignant neoplasm metastasis, unspecified
In situ neoplasms, except of lymphoid, haematopoietic, central nervous system or related tissues
  2E60 Carcinoma in situ of oral cavity, oesophagus or stomach
  2E61 Carcinoma in situ of other or unspecified digestive organs
  2E62 Carcinoma in situ of middle ear or respiratory system
  2E63 Melanoma in situ neoplasms
  2E64 Carcinoma in situ of skin
  2E65 Carcinoma in situ of breast
  2E66 Carcinoma in situ of cervix uteri
  2E67 Carcinoma in situ of other or unspecified genital organs
  2E68 Carcinoma in situ of bladder
  2E69 Carcinoma in situ of other or unspecified urinary organs
  2E6A Carcinoma in situ of the eye or ocular adnexa
  2E6B Carcinoma in situ of thyroid or other endocrine glands
    H01558 Parathyroid carcinoma
  2E6Y Carcinoma in situ of other specified site
  2E6Z Carcinoma in situ of unspecified site
Benign neoplasms, except of lymphoid, haematopoietic, central nervous system or related tissues
  Benign mesenchymal neoplasms
    2E80 Benign lipomatous neoplasm
    2E81 Benign vascular neoplasms
      H01471 Lymphangioma
      H01735 Lymphangiomatosis
      H01482 Infantile hemangioma
      H01875 Infantile hepatic hemangioma
    2E82 Benign chondrogenic tumours
    2E83 Benign osteogenic tumours
    2E84 Benign fibrogenic or myofibrogenic tumour
    2E85 Benign fibrohistiocytic tumour
    2E86 Benign smooth muscle or skeletal muscle tumour
      H01640 Uterine leiomyoma
    2E87 Benign gastrointestinal stromal tumour
    2E88 Benign endometrial stromal nodule
    2E89 Benign mesenchymal tumours of uncertain differentiation
    2E8A Other mixed benign mesenchymal tumours
    2E8Y Other specified benign mesenchymal neoplasm
    2E8Z Benign mesenchymal neoplasms, unspecified
      H00804 Multiple cutaneous and uterine leiomyomata
  Benign neoplasms except of mesenchymal origin
    2E90 Benign neoplasm of lip, oral cavity or pharynx
    2E91 Benign neoplasm of major salivary glands
      H02922 Pleomorphic salivary gland adenoma
    2E92 Benign neoplasm of digestive organs
      H02538 Pheochromocytoma/paraganglioma syndrome
      H01025 Familial adenomatous polyposis
      H00539 PTEN hamartoma tumor syndrome
      H01023 Juvenile polyposis syndrome
      H01024 Hereditary mixed polyposis syndrome
      H02795 Sessile serrated polyposis cancer syndrome
      H02869 Familial hepatic adenomas
    Benign neoplasm of middle ear, respiratory or intrathoracic organs
      2F00 Benign neoplasm of middle ear or respiratory system
        H02756 Congenital juvenile recurrent respiratory papillomatosis
      2F01 Benign neoplasm of other intrathoracic organs
    2F10 Benign neoplasm of mesothelial tissue
    Benign cutaneous neoplasms
      2F20 Benign cutaneous melanocytic neoplasms
        H02874 Congenital melanocytic nevus syndrome
        H02875 Neurocutaneous melanosis
      2F21 Benign keratinocytic acanthomas
        H02921 Seborrheic keratosis
      2F22 Benign neoplasms of epidermal appendages
        H00827 Brooke-Spiegler syndrome
        H00828 Familial cylindromatosis
        H00829 Multiple familial trichoepithelioma
        H00947 Pilomatricoma
        H02954 Steatocystoma multiplex
      2F23 Benign dermal fibrous or fibrohistiocytic neoplasms
        H01910 Infantile myofibromatosis
      2F24 Benign cutaneous neoplasms of neural or nerve sheath origin
      2F25 Cherry angioma
      2F26 Lobular capillary haemangioma
      2F2Y Other specified benign cutaneous neoplasms
      2F2Z Benign cutaneous neoplasm of unspecified type
    2F30 Benign neoplasm of breast
    2F31 Benign non-mesenchymal neoplasms of uterus
    2F32 Benign neoplasm of ovary
    2F33 Benign neoplasm of other or unspecified female genital organs
